Organism: Mus musculus

Components:
- zinc(2+) (CHEBI:29105)
- Meaf6 (Chromatin modification-related protein MEAF6, UniProt Q2VPQ9)
- Kat7 (Histone acetyltransferase KAT7, UniProt Q5SVQ0)
- Jade1 (Protein Jade-1, UniProt Q6ZPI0)
- Ing4 (Inhibitor of growth protein 4, UniProt Q8C0D7)

EC: 2.3.1.48
Rhea reactions: RHEA:21992
Evidence: biological system reconstruction evidence based on inference from background scientific knowledge used in manual assertion (ECO:0005547)

Complex: HBO1-4.1 histone acetyltransferase complex
Complex Portal accession: CPX-794
Also called: Ing4:Jade1:Hbo1:Meaf6 complex; Ing4:Jade1:Hboa:Meaf6 complex; Ing4:Jade1:Myst2:Meaf6 complex; Ing4:Jade1:Kat7:Cenp-28 complex; Ing4:Jade1:Kat7:Eaf6 complex; Ing4:Kiaa1807:Kat7:Meaf6 complex; Ing4:Phf17:Kat7:Meaf6 complex

Regulates chromatin modification and structure via histone acetylation. The HBO1 complex is a histone H4-specific acetyltransferase which targets H4K5/8/12 on chromatin and appears to be responsible for the bulk of histone H4 acetylation in vivo. It may also have a reduced activity toward histone H3. The p53 pathway appears to be a main target of the complex, at least in part through direct transcription regulation at the initiation site of p21/CDKN1A.

Properties: The Jade1 subunit acts as a scaffold protein for this complex and has two PHD-type zinc fingers which direct the acetylation of the H4 tail. There is no direct interaction between Kat7 and Ing4. Both subunits are bound to Jade1 that acts as a bridge to connect them. Meaf6 binds Jade1, but requires the presence of Ing4. The Ing4 subunit has a PHD-type zinc finger that mediates binding to histone H3 methylated at lysine 4 (H3K4me3), which appears to stimulate the activity of this complex.

Gene Ontology: histone acetyltransferase complex (GO:0000123); regulation of DNA biosynthetic process (GO:2000278); core promoter sequence-specific DNA binding (GO:0001046); regulation of cell growth (GO:0001558); DNA binding (GO:0003677); H3 histone acetyltransferase activity (GO:0010484); nucleoplasm (GO:0005654); regulation of cell cycle (GO:0051726); regulation of transcription, DNA-templated (GO:0006355); histone H4K5 acetyltransferase activity (GO:0043995); histone H4K8 acetyltransferase activity (GO:0043996); histone H4K12 acetyltransferase activity (GO:0043997)